# coatomer subunit alpha
KEGG ortholog K05236
Symbol: COPA, RET1

Diseases
- Autoinflammation and autoimmunity, systemic, with immune dysregulation (H03012)

Functional classification
- KEGG Orthology (KO) > Brite Hierarchies > Protein families: genetic information processing > Membrane trafficking
- KEGG Orthology (KO) > Brite Hierarchies > Protein families: signaling and cellular processes > Exosome
- Membrane trafficking > Endoplasmic reticulum (ER) - Golgi transport > Retrieval pathways > Coat protein complex I (COP-I)
- Exosome > Exosomal proteins > Exosomal proteins of other body fluids (saliva and urine)
- Exosome > Exosomal proteins > Exosomal proteins of bladder cancer cells

Genes in model organisms
- Homo sapiens (human): COPA
- Mus musculus (house mouse): Copa
- Drosophila melanogaster (fruit fly): alphaCOP
- Caenorhabditis elegans (nematode): copa-1
- Saccharomyces cerevisiae (budding yeast): COP1
- Arabidopsis thaliana (thale cress): AT1G62020, AT2G21390
- Rattus norvegicus (rat): Copa
- Danio rerio (zebrafish): copa
- Schizosaccharomyces pombe (fission yeast): cop1
- Oryza sativa japonica (Japanese rice): 4333885, 4333886, 4346440

References
- Chow VT and Quek HH. HEP-COP, a novel human gene whose product is highly homologous to the alpha-subunit of the yeast coatomer protein complex. Gene 169:223-7 (1996) PMID:8647451
